Pathway figure: A model of the Wnt5a/JNK/TNFA pathway in the development of gp120-induced allodynia
Paper: A Wnt5a signaling pathway in the pathogenesis of HIV-1 gp120-induced pain. Su-Bo Yuan, et al. Pain. ;156(7):1311-1319. PMC4682897, F6
Text mining of the figure suggests these Homo sapiens genes: SARDH, SDHB, SORD, SDS, ITIH4, WNT5A, MAPK8, MAPK9, MAPK10, TNF

Caption: A model of the Wnt5a/JNK/TNF-α pathway in the development of gp120-induced allodynia.
